5H3'FPE
Type: synthetic organic

Targets:
1. CYP1A1 [CYP1A1] (inhibitor, inhibition; pIC50 7.4; human; PMID 23600958)
2. CYP1A2 [CYP1A2] (inhibitor, inhibition; pIC50 6.4; human; PMID 23600958)
3. CYP1B1 [CYP1B1] (inhibitor, inhibition; pIC50 7.6; human; PMID 23600958)